SHMT1
Organism: Homo sapiens

Complexes listed under this subunit:
SHMT1 x4 [PDB; PDB:6fl5, PDB:8a11, PDB:8xnd, PDB:8r7h]
ABRAXAS2-SHMT1 complex: SHMT1, ABRAXAS2 [CORUM; PMID 24075985]
Glycine_bySHMT1_and_SLC6A5: SHMT1, SLC6A5 [CellChatDB, CellPhoneDB]
Glycine_bySHMT1_and_SLC6A9: SHMT1, SLC6A9 [CellChatDB, CellPhoneDB]